Text mining of the figure suggests these Homo sapiens genes: IL1B, MEG3, NLRP3, GSDMD
Text mining of the figure suggests these Mus musculus genes: Meg3, Nlrp3, Gsdmd

Caption: A schematic diagram representing that DDP induces pyroptosis in TNBC via activation of MEG3/NLRP3/caspase-1/GSDMD pathway.
Paper: Cisplatin Induces Pyroptosis via Activation of MEG3/NLRP3/caspase-1/GSDMD Pathway in Triple-Negative Breast Cancer. Honglin Yan, et al. Int J Biol Sci. 2021;17(10):2606-2621. PMC8315016, F8
Pathway figure: Cisplatin Induces Pyroptosis via Activation of MEG3/NLRP3/caspase-1/GSDMD Pathway in Triple-Negative Breast Cancer
